cystatin-11
KEGG ortholog K13906
Symbol: CST11

Functional classification:
* KEGG Orthology (KO) > Brite Hierarchies > Protein families: metabolism > Peptidases and inhibitors
* Peptidases and inhibitors > Peptidase inhibitors > Family I25: cystatin family

Genes in model organisms:
* Homo sapiens (human): CST11
* Mus musculus (house mouse): Cst11
* Rattus norvegicus (rat): Cst11

Cross-references:
* GO: 0004869

References:
* Hamil KG et al. Cystatin 11: a new member of the cystatin type 2 family. Endocrinology 143:2787-96 (2002) PMID:12072414
* Kordis D and Turk V. Phylogenomic analysis of the cystatin superfamily in eukaryotes and prokaryotes. BMC Evol Biol 9:266 (2009) PMID:19919722
